Regulon: CPAR2_803820 regulon
Organism: Candida parapsilosis CDC317
Source: YEASTRACT+ (part 4 of 4)
Targets: 4735 genes: 0 with DNA binding evidence, 4735 with expression evidence, 0 with both
Sign: positive means that the factor raises the gene's expression
Systematic name: CPAR2_803820

CPAR2_700380, CPAR2_700390, CPAR2_700420, CPAR2_700430, CPAR2_700450, CPAR2_700500, CPAR2_700540, CPAR2_700640, CPAR2_700650, CPAR2_700820, CPAR2_700860, CPAR2_700880, CPAR2_700900, CPAR2_700910, CPAR2_700920, CPAR2_700950, CPAR2_700960, CPAR2_701110, CPAR2_701120, CPAR2_701130, CPAR2_701190, CPAR2_701200, CPAR2_701240, CPAR2_701260, CPAR2_701280,
CPAR2_701290, CPAR2_701310, CPAR2_701320, CPAR2_701420, CPAR2_701630, CPAR2_701650, CPAR2_701680, CPAR2_701830, CPAR2_701840, CPAR2_701900, CPAR2_701910, CPAR2_701990, CPAR2_702000, CPAR2_702020, CPAR2_702070, CPAR2_702080, CPAR2_702090, CPAR2_702120, CPAR2_702150, CPAR2_702280, CPAR2_702300, CPAR2_702420, CPAR2_702490, CPAR2_702570, CPAR2_702600,
CPAR2_702610, CPAR2_702640, CPAR2_702740, CPAR2_702840, CPAR2_702850, CPAR2_702910, CPAR2_702980, CPAR2_703010, CPAR2_703030, CPAR2_703150, CPAR2_703160, CPAR2_703270, CPAR2_703360, CPAR2_703380, CPAR2_703420, CPAR2_703430, CPAR2_703440, CPAR2_703490, CPAR2_703500, CPAR2_703530, CPAR2_703550, CPAR2_703580, CPAR2_703680, CPAR2_703710, CPAR2_703730,
CPAR2_703760, CPAR2_703940, CPAR2_703950, CPAR2_703980, CPAR2_704060, CPAR2_704080, CPAR2_704100, CPAR2_704120, CPAR2_704130, CPAR2_704140, CPAR2_704160, CPAR2_704250, CPAR2_704260, CPAR2_704270, CPAR2_704360, CPAR2_704370, CPAR2_800020, CPAR2_800120, CPAR2_800150, CPAR2_800180, CPAR2_800220, CPAR2_800230, CPAR2_800240, CPAR2_800290, CPAR2_800330,
CPAR2_800340, CPAR2_800350, CPAR2_800370, CPAR2_800390, CPAR2_800500, CPAR2_800510, CPAR2_800520, CPAR2_800530, CPAR2_800610, CPAR2_800690, CPAR2_800820, CPAR2_800930, CPAR2_800940, CPAR2_800980, CPAR2_801040, CPAR2_801060, CPAR2_801070, CPAR2_801130, CPAR2_801250, CPAR2_801260, CPAR2_801270, CPAR2_801340, CPAR2_801420, CPAR2_801460, CPAR2_801500,
CPAR2_801710, CPAR2_801720, CPAR2_801770, CPAR2_801780, CPAR2_801840, CPAR2_801940, CPAR2_802040, CPAR2_802060, CPAR2_802070, CPAR2_802100, CPAR2_802110, CPAR2_802120, CPAR2_802170, CPAR2_802200, CPAR2_802210, CPAR2_802220, CPAR2_802230, CPAR2_802270, CPAR2_802300, CPAR2_802310, CPAR2_802340, CPAR2_802350, CPAR2_802440, CPAR2_802600, CPAR2_802650,
CPAR2_802670, CPAR2_802690, CPAR2_802700, CPAR2_802710, CPAR2_802840, CPAR2_803020, CPAR2_803030, CPAR2_803040, CPAR2_803150, CPAR2_803170, CPAR2_803240, CPAR2_803245, CPAR2_803280, CPAR2_803290, CPAR2_803350, CPAR2_803390, CPAR2_803450, CPAR2_803490, CPAR2_803590, CPAR2_803600, CPAR2_803610, CPAR2_803620, CPAR2_803630, CPAR2_803640, CPAR2_803730,
CPAR2_803750, CPAR2_803850, FKS2, CPAR2_804070, CPAR2_804110, CPAR2_804170, CPAR2_804180, CPAR2_804320, CPAR2_804450, CPAR2_804460, CPAR2_804500, CPAR2_804510, CPAR2_804560, CPAR2_804590, CPAR2_804670, PLB5, CPAR2_804740, CPAR2_804760, CPAR2_804780, CPAR2_804790, CPAR2_804840, CPAR2_804850, CPAR2_804880, CPAR2_804910, CPAR2_804930,
CPAR2_804970, CPAR2_804980, CPAR2_805010, CPAR2_805020, CPAR2_805040, CPAR2_805080, CPAR2_805160, CPAR2_805200, CPAR2_805210, CPAR2_805220, CPAR2_805230, CPAR2_805340, CPAR2_805390, CPAR2_805400, CPAR2_805410, CPAR2_805420, CPAR2_805430, CPAR2_805490, CPAR2_805510, CPAR2_805630, CPAR2_805690, CPAR2_805760, CPAR2_805770, CPAR2_805800, CPAR2_805870,
CPAR2_805900, CPAR2_805920, CPAR2_805930, CPAR2_806010, CPAR2_806020, CPAR2_806030, CPAR2_806110, CPAR2_806120, CPAR2_806140, CPAR2_806160, CPAR2_806180, CPAR2_806210, CPAR2_806240, CPAR2_806280, CPAR2_806300, PIR1, CPAR2_806500, CPAR2_806520, CPAR2_806580, CPAR2_806620, CPAR2_806630, CPAR2_806710, CPAR2_806760, CPAR2_806890, CPAR2_806910,
CPAR2_806930, CPAR2_806940, CPAR2_806950, CPAR2_807010, CPAR2_807040, CPAR2_807070, CPAR2_807080, CPAR2_807090, CPAR2_807160, CPAR2_807170, CPAR2_807230, CPAR2_807240, CPAR2_807260, CPAR2_807320, CPAR2_807340, CPAR2_807470, CPAR2_807490, CPAR2_807500, CPAR2_807510, CPAR2_807530, CPAR2_807540, CPAR2_807580, CPAR2_807590, CPAR2_807600, CPAR2_807610,
CPAR2_807620, CPAR2_807640, CPAR2_807650, CPAR2_807700, CPAR2_807710, CPAR2_807720, CPAR2_807860, CPAR2_807870, CPAR2_807880, CPAR2_807970, CPAR2_807980, CPAR2_808010, CPAR2_808020, CPAR2_808050, CPAR2_808060, CPAR2_808070, CPAR2_808110, CPAR2_808180, CPAR2_808190, CPAR2_808200, CPAR2_808230, CPAR2_808250, CPAR2_808260, CPAR2_808270, CPAR2_808280,
CPAR2_808310, CPAR2_808320, CPAR2_808380, CPAR2_808390, CPAR2_808430, CPAR2_808490, CPAR2_808500, CPAR2_808510, CPAR2_808620, CPAR2_808630, CPAR2_808640, CPAR2_808650, CPAR2_808660, CPAR2_808670, CPAR2_808740, CPAR2_808790, CPAR2_808800, CPAR2_808820, CPAR2_808840, CPAR2_808870, CPAR2_808910, PLB51, CPAR2_808940, CPAR2_808950, CPAR2_809040,
CPAR2_809060, CPR-C1, DAC1, EFG1, FPH1, FTR1, GAD1, GAL102, GAP2, GCV1, GCV2, GDX1, GRP2, HDX1, HSP60, ICL1, KGD1, LEU4, LPD1, MDJ1, MDR1, MGE1, MLS1, MNX1, MNX3,
NTC1, OLE1, OYE32, PGA62, PGI1, PTR2, RPO41, SADH, SAPP1, SAPP2, SAPP3, SCR2, SCR3, SFC1, SOU2, STP4, TPO3, YWP1, ZWF1, tV(AAC)1

RNA-seq analysis - WT vs TF Under-expression (indirect evidence; PMID 31619502). Strain ELY194. Condition: Grown for 36 hours in SC medium at 30 ºC in the absence/presence of 100 ng/mL of doxycycline. Transcription factor promotor switch to tetO in the absence versus presence of doxycycline. Genes negatively regulated (1480):
AIP2, ALS1, ALS3, ARG1, ARG5,6, ARG8, ARO1, ARO2, ARO3, ARO4, ASN1, ATF1, BAT21, BAT22, BCR1, BUL1, CDC60, CEK1, CPA1, CPA2, CPAR2_100050, CPAR2_100120, CPAR2_100140, CPAR2_100190, CPAR2_100240,
CPAR2_100320, CPAR2_100330, CPAR2_100350, CPAR2_100420, CPAR2_100430, CPAR2_100520, CPAR2_100570, CPAR2_100580, CPAR2_100590, CPAR2_100690, CPAR2_100700, CPAR2_100720, CPAR2_100730, CPAR2_100780, CPAR2_100790, CPAR2_100900.1, CPAR2_101030, CPAR2_101040, CPAR2_101050, CPAR2_101180, CPAR2_101190, CPAR2_101240, CPAR2_101260, CPAR2_101290, CPAR2_101330,
CPAR2_101400, CPAR2_101420, CPAR2_101440, CPAR2_101520, CPAR2_101560, CPAR2_101710, CPAR2_101730, CPAR2_101750, CPAR2_101840, CPAR2_101900, CPAR2_101940, CPAR2_101960, CPAR2_101970, CPAR2_101990, CPAR2_102020, CPAR2_102040, CPAR2_102050, CPAR2_102110, CPAR2_102120, CPAR2_102130, CPAR2_102200, CPAR2_102280, CPAR2_102290, CPAR2_102440, CPAR2_102460,
CPAR2_102520, SAP9, CPAR2_102620, CPAR2_102630, CPAR2_102640, CPAR2_102650, CPAR2_102730, CPAR2_102740, CPAR2_102750, CPAR2_102840, CPAR2_102850, CPAR2_102960, CPAR2_102970, CPAR2_102980, CPAR2_102990, CPAR2_103020, CPAR2_103030, CPAR2_103040, CPAR2_103050, CPAR2_103060, CPAR2_103160, CPAR2_103180, CPAR2_103220, CPAR2_103280, CPAR2_103370,
CPAR2_103420, CPAR2_103470, CPAR2_103480, CPAR2_103490, CPAR2_103500, CPAR2_103560, CPAR2_103570, CPAR2_103580, CPAR2_103620, CPAR2_103630, CPAR2_103650, CPAR2_103660, CPAR2_103670, HAC1, CPAR2_103760, CPAR2_103780, CPAR2_103790, CPAR2_103830, CPAR2_103860, CPAR2_103900, CPAR2_103910, CPAR2_103960, CPAR2_104030, CPAR2_104060, CPAR2_104080,
CPAR2_104170, CPAR2_104180, CPAR2_104270, CPAR2_104300, CPAR2_104320, CPAR2_104330, CPAR2_104390, CPAR2_104420, CPAR2_104480, CPAR2_104510, CPAR2_104590, CPAR2_104620, CPAR2_104630, CPAR2_104640, CPAR2_104720, CPAR2_104760, CPAR2_104830, CPAR2_104840, CPAR2_104850, CPAR2_104900, CPAR2_104930, CPAR2_105070, CPAR2_105080, CPAR2_105120, CPAR2_105140,
CPAR2_105150, CPAR2_105290, CPAR2_105320, CPAR2_105350, CPAR2_105370, CPAR2_105460, CPAR2_105600, CPAR2_105630, CPAR2_105650, CPAR2_105670, CPAR2_105740, CPAR2_105750, CPAR2_105870, CPAR2_105880, CPAR2_105940, CPAR2_105980, CPAR2_105990, CPAR2_106060, CPAR2_106090, CPAR2_106150, CPAR2_106220, CPAR2_106250, CPAR2_106320, CPAR2_106350, CPAR2_106380,
CPAR2_106410, CPAR2_106440, CPAR2_106450, CPAR2_106460, CPAR2_106490, CPAR2_106550, CPAR2_106560, CPAR2_106580, CPAR2_106620, CPAR2_106630, CPAR2_106650, CPAR2_106660, CPAR2_106760, CPAR2_106910, CPAR2_106920, CPAR2_106930, CPAR2_106960, CPAR2_106970, CPAR2_107010, CPAR2_107020, CPAR2_107060, CPAR2_107090, CPAR2_107100, CPAR2_107120, CPAR2_107130,
CPAR2_107180, CPAR2_107190, CPAR2_107200, CPAR2_107230, CPAR2_107240, CPAR2_107250, CPAR2_107300, CPAR2_107320, CPAR2_107420, CPAR2_107480, CPAR2_107500, CPAR2_107630, CPAR2_107670, CPAR2_107680, CPAR2_107730, CPAR2_107740, CPAR2_107780, CPAR2_107810, CPAR2_107820, CPAR2_107830, CPAR2_107950, CPAR2_107960, CPAR2_107980, CPAR2_108010, CPAR2_108050,
CPAR2_108090, CPAR2_108100, CPAR2_108260, CPAR2_108270, CPAR2_108290, CPAR2_108310, CPAR2_108440, CPAR2_108470, CPAR2_108480, CPAR2_108490, CPAR2_108500, CPAR2_108550, ECM33, CPAR2_108570, CPAR2_108620, CPAR2_108650, CPAR2_108660, CPAR2_108670, CPAR2_108740, CPAR2_108750, CPAR2_108760, CPAR2_108770, CPAR2_108820, CPAR2_108880, CPAR2_108915,
CPAR2_108920, CPAR2_109040, CPAR2_109180, CPAR2_109200, CPAR2_109210, CPAR2_109240, CPAR2_109270, CPAR2_109300, CPAR2_109320, CPAR2_109340, CPAR2_109350, CPAR2_109410, CPAR2_109430, CPAR2_109440, CPAR2_109520, CPAR2_109530, CPAR2_109590, CPAR2_109620, PHR2, CPAR2_109860, CPAR2_109880, CPAR2_109890, CPAR2_109900, CPAR2_109940, CPAR2_109980,
CPAR2_109990, CPAR2_110000, CPAR2_110010, CPAR2_110020, CPAR2_110070, CPAR2_110120, CPAR2_110130, CPAR2_110140, CPAR2_110160, CPAR2_110170, CPAR2_110190, CPAR2_110220, CPAR2_110260, CPAR2_110330, CPAR2_110350, CPAR2_110390, CPAR2_110450, CPAR2_200010, CPAR2_200080, CPAR2_200160, CPAR2_200250, CPAR2_200260, CPAR2_200270, PGA1, CPAR2_200380,
CPAR2_200410, CPAR2_200440, CPAR2_200450, CPAR2_200460, CPAR2_200470, CPAR2_200480, CPAR2_200650, CPAR2_200690, CPAR2_200700, CPAR2_200740, CPAR2_200860, CPAR2_200920, CPAR2_200930, CPAR2_200940, CPAR2_200960, CPAR2_200980, CPAR2_200990, CPAR2_201010, CPAR2_201040, CPAR2_201100, CPAR2_201110, CPAR2_201260, CPAR2_201300, CPAR2_201340, CPAR2_201360,
CPAR2_201400, CPAR2_201470, CPAR2_201480, ERG2, CPAR2_201520, CPAR2_201570, CPAR2_201620, CPAR2_201630, CPAR2_201730, CPAR2_201750, CPAR2_201760, CPAR2_201770, CPAR2_201780, CPAR2_201820, CPAR2_201830, CPAR2_201880, CPAR2_201890, CPAR2_201920, CPAR2_201950, CPAR2_202000, CPAR2_202010, CPAR2_202020, CPAR2_202070, CPAR2_202160, CPAR2_202170,
CPAR2_202180, CPAR2_202200, CPAR2_202210, CPAR2_202220, CPAR2_202240, CPAR2_202260, CPAR2_202270, CPAR2_202320, CPAR2_202330, CPAR2_202350, CPAR2_202370, CPAR2_202390, CPAR2_202400, CPAR2_202410, CPAR2_202450, CPAR2_202680, CPAR2_202720, CPAR2_202740, CPAR2_202770, CPAR2_202800, CPAR2_202840, CPAR2_202870, CPAR2_202880, CPAR2_202950, CPAR2_202980,
CPAR2_203050, CPAR2_203060, CPAR2_203100, CPAR2_203110, CPAR2_203140, CPAR2_203250, CPAR2_203260, CPAR2_203270, CPAR2_203310, CPAR2_203390, CPAR2_203400, CPAR2_203410, CPAR2_203530, CPAR2_203570, CPAR2_203580, CPAR2_203650, CPAR2_203710, CPAR2_203840, CPAR2_203930, CPAR2_203940, CPAR2_204000, CPAR2_204030, CPAR2_204040, CPAR2_204120, CPAR2_204130.1,
CPAR2_204200, CPAR2_204250, CPAR2_204310, CPAR2_204350, CPAR2_204370, CPAR2_204390, CPAR2_204400, CPAR2_204590, CPAR2_204600, CPAR2_204650, CPAR2_204660, CPAR2_204670, CPAR2_204730, CPAR2_204760, CPAR2_204790, CPAR2_204850, CPAR2_204870, CPAR2_204910, CPAR2_205060, CPAR2_205070, CPAR2_205110, CPAR2_205180, CPAR2_205200, CPAR2_205210, CPAR2_205250,
CPAR2_205260, CPAR2_205270, CPAR2_205310, CPAR2_205320, CPAR2_205410, CPAR2_205440, CPAR2_205490, CPAR2_205530, CPAR2_205740, CPAR2_205850, CPAR2_205860, CPAR2_205880, CPAR2_205900, CPAR2_205910, CPAR2_205920, CPAR2_206000, CPAR2_206070, CPAR2_206080, CPAR2_206200, CPAR2_206220, CPAR2_206280, CPAR2_206290, CPAR2_206340, CPAR2_206350, CPAR2_206440,
CPAR2_206460, CPAR2_206500, CPAR2_206530, CPAR2_206540, CPAR2_206550, CPAR2_206660, CPAR2_206700, CPAR2_206710, CPAR2_206760, CPAR2_206770, CPAR2_206830, CPAR2_206860, CPAR2_206880, CPAR2_206890, CPAR2_206970, CPAR2_206980, CPAR2_207140, CPAR2_207160, CPAR2_207190, CPAR2_207220, CPAR2_207230, CPAR2_207290, CPAR2_207430, CPAR2_207440, CPAR2_207450,
CPAR2_207470, CPAR2_207500, CPAR2_207550, CPAR2_207600, CPAR2_207650, CPAR2_207660, CPAR2_207680, CPAR2_207760, CPAR2_207770, CPAR2_207800, CPAR2_207810, CPAR2_207860, CPAR2_207880, CPAR2_207910, CPAR2_207970, CPAR2_207980, CPAR2_207990, CPAR2_208050, CPAR2_208090, CPAR2_208120, CPAR2_208140, CPAR2_208250, CPAR2_208270, CPAR2_208290, CPAR2_208460,
CPAR2_208480, CPAR2_208610, CPAR2_208810, CPAR2_208910, CPAR2_208990, CPAR2_209030, CPAR2_209060, CPAR2_209080, CPAR2_209110, CPAR2_209120, CPAR2_209130, CPAR2_209160, CPAR2_209190, CPAR2_209230, CPAR2_209310, CPAR2_209450, CPAR2_209540, CPAR2_209580, CPAR2_209600, CPAR2_209610, CPAR2_209630, CPAR2_209640, CPAR2_209980, CPAR2_209990, CPAR2_210000,
CPAR2_210030, CPAR2_210050, CPAR2_210070, CPAR2_210180, CPAR2_210190, CPAR2_210240, CPAR2_210250, CPAR2_210270, CPAR2_210280, CPAR2_210290, CPAR2_210300, CPAR2_210330, CPAR2_210370, CPAR2_210460, CPAR2_210690, CPAR2_210700, CPAR2_210710, CPAR2_210750, CPAR2_210890, CPAR2_210940, CPAR2_210980, CPAR2_211210, CPAR2_211220, CPAR2_211250, CPAR2_211290,
CPAR2_211300, CPAR2_211310, CPAR2_211340, CPAR2_211350, CPAR2_211470, CPAR2_211570, CPAR2_211580, CPAR2_211710, CPAR2_211750, CPAR2_211780, CPAR2_211840, CPAR2_211920, CPAR2_211930, CPAR2_211940, CPAR2_211960, CPAR2_211980, CPAR2_211990, CPAR2_212000, CPAR2_212110, CPAR2_212290, CPAR2_212300, CPAR2_212370, CPAR2_212380, CPAR2_212410, CPAR2_212430,
CPAR2_212460, CPAR2_212560, CPAR2_212570, CPAR2_212670, CPAR2_212720, CPAR2_212730, CPAR2_212740, CPAR2_212810, CPAR2_212840, CPAR2_212890, CPAR2_213020, CPAR2_213030, CPAR2_213100, CPAR2_213120, CPAR2_213150, CPAR2_213160, CPAR2_213190, CPAR2_213210, CPAR2_213270, CPAR2_213290, CPAR2_213310, CPAR2_213390, CPAR2_213450, CPAR2_213570, CPAR2_213610,
CPAR2_213650, CPAR2_213660, CPAR2_213680, CPAR2_213720, CPAR2_214040, CPAR2_214050, CPAR2_214100, CPAR2_214170, CPAR2_300200, CPAR2_300210, CPAR2_300220, CPAR2_300240, CPAR2_300250, CPAR2_300280, CPAR2_300340, CPAR2_300400, CPAR2_300430, CPAR2_300480, CPAR2_300650, CPAR2_300660, CPAR2_300710, CPAR2_300810, CPAR2_300840, CPAR2_300910, CPAR2_300970,
CPAR2_300990, CPAR2_301010, CPAR2_301050, CPAR2_301220, CPAR2_301230, CPAR2_301300, CPAR2_301320, CPAR2_301330, CPAR2_301350, CPAR2_301360, CPAR2_301370, CPAR2_301420, CPAR2_301560, CPAR2_301580, CPAR2_301600, CPAR2_301670, CPAR2_301680, CPAR2_301720, CPAR2_301800, CPAR2_301810, CPAR2_301820, CPAR2_301840, CPAR2_301850, CPAR2_301860, CPAR2_301900,
CPAR2_301910, CPAR2_301990, CPAR2_302020, CPAR2_302060, PHR1, CPAR2_302230, CPAR2_302240, CPAR2_302270, CPAR2_302320, CPAR2_302350, CPAR2_302420, CPAR2_302470, CPAR2_302500, CPAR2_302520, CPAR2_302560, CPAR2_302620, CPAR2_302710, CPAR2_302770, CPAR2_302850, CPAR2_302900, CPAR2_302990, CPAR2_303000, CPAR2_303030, CPAR2_303080, CPAR2_303100,
CPAR2_303140, CPAR2_303200, CPAR2_303210, CPAR2_303230, CPAR2_303240, CPAR2_303270, CPAR2_303360, CPAR2_303380, CPAR2_303420, CPAR2_303450, CPAR2_303460, CPAR2_303490, TAC1, CPAR2_303560, CPAR2_303640, CPAR2_303660, CPAR2_303670, CPAR2_303700, CPAR2_303710, CPAR2_303750, CPAR2_303770, CPAR2_303780, CPAR2_303790, CPAR2_303800, CPAR2_303810,
CPAR2_303850, CPAR2_303870, CPAR2_303990, CPAR2_304000, CPAR2_304010, CPAR2_304080, CPAR2_304090, CPAR2_304170, CPAR2_304180, CPAR2_304240, CPAR2_304320, CPAR2_304350, CPAR2_304360, CPAR2_400050, CPAR2_400110, CPAR2_400140, CPAR2_400200, CPAR2_400260, CPAR2_400380, CPAR2_400490, CPAR2_400520, CPAR2_400680, CPAR2_400710, CPAR2_400720, CPAR2_400730,
CPAR2_400800, CRH11, CPAR2_400870, PGA53, CPAR2_400920, CPAR2_400940, CPAR2_400950, CPAR2_401120, CPAR2_401140, CPAR2_401180, CPAR2_401240, CPAR2_401290, CPAR2_401320, CPAR2_401370, CPAR2_401380, CPAR2_401440, CPAR2_401530, CPAR2_401560, CPAR2_401570, CPAR2_401620, CPAR2_401630, CPAR2_401750, CPAR2_401760, CPAR2_401770, CPAR2_401810,
CPAR2_401840, CPAR2_401850, CPAR2_401870, CPAR2_401950, CPAR2_402060, CPAR2_402070, CPAR2_402090, CPAR2_402100, CPAR2_402110, CPAR2_402120, CPAR2_402130, CPAR2_402170, CPAR2_402250, CPAR2_402260, CPAR2_402280, CPAR2_402390, CPAR2_402420, CPAR2_402440, CPAR2_402480, CPAR2_402540, CPAR2_402670, CPAR2_402730, CPAR2_402750, CPAR2_402810, CPAR2_402850,
CPAR2_402930, CPAR2_403020, CPAR2_403050, CPAR2_403110, CPAR2_403120, CPAR2_403200, CPAR2_403280, CPAR2_403300, CPAR2_403330, CPAR2_403380, CPAR2_403460, CPAR2_403480, CPAR2_403500, CPAR2_403560, CPAR2_403660, CPAR2_403680, CPAR2_403710, CPAR2_403770, CPAR2_403860, CPAR2_403880, CPAR2_403900, CPAR2_403920, CPAR2_403940, CPAR2_403950, CPAR2_403970,
CPAR2_404000, CPAR2_404010, CPAR2_404020, CPAR2_404060, CPAR2_404120, CPAR2_404270, CPAR2_404410, CPAR2_404450, CPAR2_404470, CPAR2_404510, CPAR2_404520, CPAR2_404560, CPAR2_404570, CPAR2_404580, CPAR2_404630, CPAR2_404720, CPAR2_404750, ALS11, ALS7, CPAR2_404900, ERG6, CPAR2_405020, CPAR2_405040, CPAR2_405070, CPAR2_405080,
CPAR2_405140, CPAR2_405190, CPAR2_405230, CPAR2_405310, CPAR2_405410, CPAR2_405420, CPAR2_405590, CPAR2_405600, CPAR2_405640, CPAR2_405650, CPAR2_405670, CPAR2_405700, CPAR2_405710, CPAR2_405730, CPAR2_405820, CPAR2_405870, CPAR2_405900, CPAR2_405920, CPAR2_405950, CPAR2_405960, CPAR2_405980, CPAR2_406060, CPAR2_406070, CPAR2_406080, CPAR2_406090,
CPAR2_406110, CPAR2_406150, CPAR2_406160, CPAR2_406170, CPAR2_406400, CPAR2_406410, CPAR2_406490, CPAR2_406560, CPAR2_406640, CPAR2_406660, ERG9, CPAR2_406770, CPAR2_406780, CPAR2_406860, CPAR2_406880, CPAR2_406905, CPAR2_406960, CPAR2_407040, CPAR2_407130, CPAR2_407140, CPAR2_407150, CPAR2_407160, CPAR2_407170, CPAR2_407180, CPAR2_407190,
CPAR2_407200, CPAR2_407240, CPAR2_407280, CPAR2_407330, CPAR2_407340, CPAR2_407350, CPAR2_407360, MP65, CPAR2_407430, CPAR2_407520, CPAR2_407540, CPAR2_407550, CPAR2_407590, CPAR2_407620, CPAR2_407710, CPAR2_407770, CPAR2_407780, CPAR2_407940, CPAR2_500010, CPAR2_500030, CPAR2_500130, CPAR2_500180, CPAR2_500300, CPAR2_500310, CPAR2_500410,
CPAR2_500440, CPAR2_500450, CPAR2_500470, CPAR2_500520, CPAR2_500530, CPAR2_500600, CPAR2_500620, CPAR2_500630, CPAR2_500640, CPAR2_500690, CPAR2_500720, CPAR2_500780, CPAR2_500790, CPAR2_500800, CPAR2_500840, CPAR2_500990, CPAR2_501000, CPAR2_501010, CPAR2_501040, CPAR2_501110, CPAR2_501210, CPAR2_501220, CPAR2_501400, CPAR2_501440, CPAR2_501540,
CPAR2_501590, CPAR2_501600, CPAR2_501650, CPAR2_501690, CPAR2_501770, CPAR2_501800, CPAR2_501830, CPAR2_501900, CPAR2_501910, CPAR2_501940, CPAR2_501980, CPAR2_502050, CPAR2_502060, CPAR2_502090, CPAR2_502110, CHT22, CHT2, CPAR2_502160, CPAR2_502190, CPAR2_502200, CPAR2_502210, CPAR2_502220, CPAR2_502280, CPAR2_502300, CPAR2_502350,
CPAR2_502360, CPAR2_502380, CPAR2_502390, CPAR2_502430, CPAR2_502610, CPAR2_502630, CPAR2_502660, CPAR2_502780, CPAR2_502810, CPAR2_502880, CPAR2_502910, CPAR2_502940, CPAR2_503020, CPAR2_503070, CPAR2_503110, CPAR2_503150, CPAR2_503160, UTR2, CPAR2_503200, CPAR2_503240, CPAR2_503250, CPAR2_503330, CPAR2_503430, CPAR2_503450, CPAR2_503480,
CPAR2_503490, CPAR2_503495, CPAR2_503500, CPAR2_503550, CPAR2_503620, TOS1, CPAR2_503700, CPAR2_503710, CPAR2_503740, CPAR2_503790, CPAR2_503870, CPAR2_503880, CPAR2_503900, CPAR2_503930, CPAR2_504200, CPAR2_504210, CPAR2_600030, CPAR2_600090, CPAR2_600200, CPAR2_600240, CPAR2_600300, CPAR2_600310, CPAR2_600350, CPAR2_600360, CPAR2_600540,
CPAR2_600590, CPAR2_600600, CPAR2_600610, CPAR2_600660, CPAR2_600670, CPAR2_600780, CPAR2_600860, CPAR2_600890, CPAR2_600910, CPAR2_601250, CPAR2_601290, CPAR2_601300, CPAR2_601410, CPAR2_601420, CPAR2_601440, CPAR2_601450, CPAR2_601460, CPAR2_601480, CPAR2_601520, CPAR2_601540, CPAR2_601590, CPAR2_601600, CPAR2_601690, CPAR2_601720, CPAR2_601730,
CPAR2_601750, CPAR2_601810, CPAR2_601840, CPAR2_601950, CPAR2_601980, CPAR2_601990, CPAR2_602010, CPAR2_602060, CPAR2_602070, CPAR2_602100, CPAR2_602130, CPAR2_602150, CPAR2_602180, CPAR2_602250, CPAR2_602290, CPAR2_602410, CPAR2_602430, CPAR2_602550, CPAR2_602580, CPAR2_602600, CPAR2_602720, CPAR2_602820, CPAR2_602860, CPAR2_602870, CPAR2_603000,
CPAR2_603040, CPAR2_603050, CPAR2_603060, SUN41, CPAR2_603200, CPAR2_603210, CPAR2_603270, PGA59, CPAR2_603360, CPAR2_603380, CPAR2_603390, CPAR2_603480, CPAR2_603510, CPAR2_603550, CPAR2_603570, CPAR2_603630, CPAR2_603640, CPAR2_603650, CPAR2_603660, CPAR2_603700, FAD2, CPAR2_603740, CPAR2_603770, CPAR2_603780, CPAR2_700060,
CPAR2_700080, CPAR2_700200, CPAR2_700340, CPAR2_700480, CPAR2_700530, CPAR2_700580, CPAR2_700590, CPAR2_700600, CPAR2_700660, CPAR2_700670, CPAR2_700690, CPAR2_700730, CPAR2_700780, CPAR2_700790, CPAR2_700890, CPAR2_700970, CPAR2_700980, CPAR2_701000, CPAR2_701010, CPAR2_701040, CPAR2_701050, CPAR2_701060, CPAR2_701180, CPAR2_701210, CPAR2_701220,
CPAR2_701270, CPAR2_701380, CPAR2_701390, CPAR2_701400, CPAR2_701430, CPAR2_701440, CPAR2_701470, CPAR2_701480, CPAR2_701490, CPAR2_701500, CPAR2_701510, CPAR2_701720, CPAR2_701750, CPAR2_701760, CPAR2_701790, CPAR2_701800, CPAR2_701890, CPAR2_701920, CPAR2_701940, CPAR2_701950, CPAR2_702010, CPAR2_702040, CPAR2_702100, CPAR2_702140, CPAR2_702370,
CPAR2_702440, CPAR2_702470, CPAR2_702480, CPAR2_702500, CPAR2_702510, CPAR2_702520, CPAR2_702620, CPAR2_702650, CPAR2_702680, CPAR2_702690, CPAR2_702700, CPAR2_702710, SAP92, CPAR2_702760, CPAR2_702770, CPAR2_702780, CPAR2_702800, CPAR2_702810, CPAR2_702860, CPAR2_702870, CPAR2_702880, CPAR2_702890, CPAR2_702970, CPAR2_703000, CPAR2_703040,
CPAR2_703050, CPAR2_703060, CPAR2_703080, CPAR2_703180, CPAR2_703210, CPAR2_703220, CPAR2_703300, CPAR2_703320, CPAR2_703330, CPAR2_703350, CPAR2_703450, CPAR2_703460, CPAR2_703510, CPAR2_703610, CPAR2_703640, CPAR2_703670, CPAR2_703720, CPAR2_703770, CPAR2_703790, CPAR2_703800, CPAR2_703820, CPAR2_703830, CPAR2_703870, CPAR2_703970, CPAR2_704010,
CPAR2_704020, CPAR2_704070, CPAR2_704090, CPAR2_704180, CPAR2_704190, CPAR2_704200, CPAR2_704220, CPAR2_704230, CPAR2_704240, CPAR2_704280, CPAR2_704310, CPAR2_800030, CPAR2_800040, CPAR2_800090, CPAR2_800110, CPAR2_800160, CPAR2_800170, CPAR2_800190, CPAR2_800200, GZF3, CPAR2_800310, CPAR2_800320, CPAR2_800360, CPAR2_800540, CPAR2_800550,
CPAR2_800560, CPAR2_800580, CPAR2_800590, CPAR2_800660, CPAR2_800680, CPAR2_800700, CPAR2_800710, CPAR2_800730, CPAR2_800740, CPAR2_800760, CPAR2_800810, CPAR2_800830, CPAR2_800850, CPAR2_800910, CPAR2_800950, CPAR2_800990, CPAR2_801010, CPAR2_801020, CPAR2_801120, CPAR2_801170, CPAR2_801190, CPAR2_801200, CPAR2_801230, CPAR2_801330, CPAR2_801360,
CPAR2_801370, ERG25, CPAR2_801450, CPAR2_801480, CPAR2_801490, CPAR2_801560, CPAR2_801570, CPAR2_801600, CPAR2_801610, CPAR2_801630, CPAR2_801680, CPAR2_801760, CPAR2_801800, FAD3, CPAR2_801870, CPAR2_801890, CPAR2_802020, CPAR2_802140, CPAR2_802260, CPAR2_802380, CPAR2_802400, CPAR2_802430, CPAR2_802470, CPAR2_802490, CPAR2_802510,
CPAR2_802520, CPAR2_802580, CPAR2_802640, CPAR2_802660, CPAR2_802730, CPAR2_802820, CPAR2_802850, CPAR2_802940, CPAR2_802960, CPAR2_803070, CPAR2_803080, CPAR2_803100, CPAR2_803140, CPAR2_803200, CPAR2_803210, CPAR2_803220, CPAR2_803260, CPAR2_803310, CPAR2_803320, CPAR2_803360, CPAR2_803410, CPAR2_803430, CPAR2_803510, CPAR2_803540, CPAR2_803550,
CPAR2_803690, CPAR2_803700, CPAR2_803720, CPAR2_803790, CPAR2_803820, CPAR2_803860, CPAR2_803880, CPAR2_803920, CPAR2_803950, CPAR2_803970, CPAR2_804010, CPAR2_804060, CPAR2_804080, CPAR2_804090, CPAR2_804210, CPAR2_804230, CPAR2_804250, CPAR2_804290, CPAR2_804300, CPAR2_804330, CPAR2_804340, CPAR2_804360, CPAR2_804370, CPAR2_804420, CPAR2_804540,
CPAR2_804550, CPAR2_804580, CPAR2_804620, CPAR2_804640, CPAR2_804710, CPAR2_804730, CPAR2_804830, CPAR2_804990, CPAR2_805030, CPAR2_805180, CPAR2_805240, CPAR2_805270, CPAR2_805280, CPAR2_805330, CPAR2_805350, CPAR2_805450, CPAR2_805460, CPAR2_805530, CPAR2_805540, CPAR2_805600, CPAR2_805620, CPAR2_805640, CPAR2_805700, CPAR2_805790, CPAR2_805830,
CPAR2_805840, CPAR2_805850, CPAR2_805970, CPAR2_806290, CPAR2_806320, CPAR2_806340, CPAR2_806360, CPAR2_806370, CPAR2_806470, CPAR2_806680, CPAR2_806690, CPAR2_806730, CPAR2_806750, CPAR2_806770, CPAR2_806840, CPAR2_806860, CPAR2_806880, CPAR2_806960, CPAR2_806970, CPAR2_807000, CPAR2_807030, CPAR2_807050, CPAR2_807060, CPAR2_807110, CPAR2_807130,
CPAR2_807140, CPAR2_807150, CPAR2_807190, CPAR2_807250, CPAR2_807290, CPAR2_807410, CPAR2_807450, CPAR2_807550, CPAR2_807570, CPAR2_807750, CPAR2_807770, CPAR2_807800, CPAR2_807810, CPAR2_807890, CPAR2_807950, CPAR2_807960, CPAR2_808000, CPAR2_808150, CPAR2_808210, CPAR2_808300, CPAR2_808370, CPAR2_808400, CPAR2_808420, CPAR2_808440, CPAR2_808530,
CPAR2_808580, CPAR2_808600, CPAR2_808680, CPAR2_808700, CPAR2_808710, CPAR2_808730, CPAR2_808760, CPAR2_808770, CPAR2_808810, CPAR2_808830, CPAR2_808860, CPAR2_808890, CPAR2_808960, CPAR2_808970, CPAR2_808980, CPAR2_809010, CPAR2_809020, CPH1, CPR-C2, CYC1, CapafMr01, DBF2, DED81, ECM331, ECM42,
ERG11, FAS1, FAS2, FAV1, FAV3, FCY23, FUN31, GAT1, GCD11, GCD7, GCN3, GCN4, GLK1, GLN4, HAM1, HGC1, HIS1, HIS3, HIS4, HIS5, HIS7, HOM2, HOM3, ILS1, ILV1,
ILV2, ILV3, ILV5, ILV6, KAR2, KGD2, KRE1, LAG1, LEU42, LPG20, LYS1, LYS2, MBF1, MES1, MGM101, MIS12, MLT1, MNP1, MNT2, MRPL4, MRPL6, MRR1, MUP1, NAR1, NCE103,
OCH1, PCL1, PCL5, PDR16, PGA23, PGA6, PHO15, PIF1, PLB3, PRO1, RBT1, ROD1, RTA3, SAP7, SCH9, SER1, SER33, THR1, TPT1, TRP2, TRP3, TRP4, TRP5, TYS1, URA3,
VAS1, VID27, XOG1, YHM2, tR(CCG)1
